Drug: Grapiprant (USAN/INN)
KEGG drug D10638

Properties
Formula: C26H29N5O3S
Exact mass: 491.1991
Mol weight: 491.61

Efficacy
Anti-inflammatory, Antirheumatic, Prostaglandin receptor antagonist

Targets
PTGER4

Classification
Target-based classification of drugs > G Protein-coupled receptors > Rhodopsin family > Prostaglandin > PTGER4

Cross-references
CAS: 415903-37-6
PubChem: 254741599
